Signed pathway graph from BioCarta. Organism: Homo sapiens.

MAP3K1 activates or gives rise to (+) MAP2K7; MAP2K3; MAP2K4; MAP2K1
GCK/MAP4K3/MAP4K4 activates or gives rise to (+) MAP3K2/MEKK1/MAP3K3/MAP3K8
MAP3K2/MEKK1/MAP3K3/MAP3K8 activates or gives rise to (+) MAP2K5; MKK7/MEK4
MAP2K5 activates or gives rise to (+) MAPK7
HRAS activates or gives rise to (+) RAF1/A-RAF/B-RAF
RAF1/A-RAF/B-RAF activates or gives rise to (+) MEK1/MEK2
MEK1/MEK2 activates or gives rise to (+) ERK1/ERK2
ERK1/ERK2 activates or gives rise to (+) ERK Target Kinases; JUN; ELK1; FOS
MAP2K6 activates or gives rise to (+) MAPK7
MAPK7 activates or gives rise to (+) MEF2; RPS6KA1
RPS6KA1 activates or gives rise to (+) CHUK
MAP3K13 activates or gives rise to (+) MAP2K7
MAP3K14 activates or gives rise to (+) CHUK
MAP3K7 activates or gives rise to (+) MAP2K7
MAP2K7 activates or gives rise to (+) MAPK14
MAP4K5/MAP4K1 activates or gives rise to (+) ASK1/TAK1/MAP3K11
ASK1/TAK1/MAP3K11 activates or gives rise to (+) MEK3/MEK6; MKK7/MEK4
MEK3/MEK6 activates or gives rise to (+) MAPK11/ERK6/MAPK13/p38
RAC1 activates or gives rise to (+) PAK1
MAPK11/ERK6/MAPK13/p38 activates or gives rise to (+) MEF2; SP1; MAX; MYC; STAT1; p38 Target Kinases; CREB1; ATF2; CEBPA
JNK1/MAPK9/MAPK10 activates or gives rise to (+) SP1; ATF2; JUN
MKK7/MEK4 activates or gives rise to (+) JNK1/MAPK9/MAPK10; MAPK11/ERK6/MAPK13/p38
PAK1 activates or gives rise to (+) MAP3K4/MAP3K12; PAK2
PAK2 activates or gives rise to (+) MAP3K4/MAP3K12; PAK2; PAK1
MAP3K4/MAP3K12 activates or gives rise to (+) MKK7/MEK4
CHUK activates or gives rise to (+) IKBKB
IKBKB activates or gives rise to (+) IKBKB; CHUK
MAP2K1 activates or gives rise to (+) MAP2K2
MAP2K2 activates or gives rise to (+) MAP2K2; MAP2K1

Genes (47): ATF2, CEBPA, CHUK, CREB1, ELK1, FOS, GCK, HRAS, IKBKB, JUN, MAP2K1, MAP2K2, MAP2K3, MAP2K4, MAP2K5, MAP2K6, MAP2K7, MAP3K1, MAP3K11, MAP3K12, MAP3K13, MAP3K14, MAP3K2, MAP3K3, MAP3K4, MAP3K7, MAP3K8, MAP4K1, MAP4K3, MAP4K4, MAP4K5, MAPK10, MAPK11, MAPK13, MAPK14, MAPK7, MAPK9, MAX, MEF2A, MYC, PAK1, PAK2, RAC1, RAF1, RPS6KA1, SP1, STAT1

Pathway: mapkinase signaling pathway